Wnt16
Organism: Mus musculus
Protein name: Protein Wnt-16

Ligands in cell-cell communication lists:
- A0A0R4J001: listed by OmniPath ligrecextra; inhibition
- B1ASC1: listed by OmniPath ligrecextra; stimulation
- Cer1 (Cerberus): listed by OmniPath ligrecextra; inhibition
- Dkk1 (Dickkopf-related protein 1): listed by OmniPath ligrecextra; inhibition; PMID 11448771, 17804805, 22807036
- Dkk2 (Dickkopf-related protein 2): listed by OmniPath ligrecextra; inhibition
- Dkk4 (Dickkopf-related protein 4): listed by OmniPath ligrecextra; inhibition
- Draxin (Draxin): listed by OmniPath ligrecextra; inhibition
- Frzb (Secreted frizzled-related protein 3): listed by OmniPath ligrecextra; inhibition
- Igfbp4 (Insulin-like growth factor-binding protein 4): listed by OmniPath ligrecextra; inhibition
- Notum (Palmitoleoyl-protein carboxylesterase NOTUM): listed by OmniPath ligrecextra; inhibition
- Porcn (Protein-serine O-palmitoleoyltransferase porcupine): listed by OmniPath ligrecextra; stimulation
- Rspo2 (R-spondin-2): listed by OmniPath ligrecextra; stimulation
- Rspo3 (R-spondin-3): listed by OmniPath ligrecextra; stimulation
- Rspo4 (R-spondin-4): listed by OmniPath ligrecextra; stimulation
- Serpinf1 (Pigment epithelium-derived factor): listed by OmniPath ligrecextra; inhibition
- Sfrp1 (Secreted frizzled-related protein 1): listed by OmniPath ligrecextra; inhibition
- Sfrp2 (Secreted frizzled-related protein 2): listed by OmniPath ligrecextra; inhibition
- Sfrp4 (Secreted frizzled-related sequence protein 4): listed by OmniPath ligrecextra; inhibition
- Sost (Sclerostin): listed by OmniPath ligrecextra; inhibition
- Sostdc1 (Sclerostin domain-containing protein 1): listed by OmniPath ligrecextra; inhibition
- Wif1 (Wnt inhibitory factor 1): listed by OmniPath ligrecextra; inhibition